Sex-specific regulation of mitochondrial maintenance pathways
Mitochondrial maintenance failure in aging and role of sexual dimorphism. John Tower. Arch Biochem Biophys. ;576:17-31. PMC4409928, F5

Model for sex-specific regulation of mitochondrial maintenance pathways. Chromosomal sex determines the on/off state of the master regulator of dosage compensation (DC) the “Switch-Gene”: Sxl in Drosophila, sdc-2 in C. elegans, and Xist in humans. This sets DC to either the male (M) or female (F) state. Chromosomal sex also directs the expression the dsx-like gene in either the male or female state, which in turn regulates somatic sexual differentiation. Females exhibit relatively greater IIS and p53 activity (indicated in pink). Males exhibit relatively greater Foxo activity (indicated in blue). In C. elegans, DC negatively regulates expression of the X-linked gene akt-2, which is a positive regulator of IIS (indicated in green). In mammals, the gonadal hormones testosterone and estrogen activate a MAPK/PI3K/AKT/TOR signaling pathway that can activate IIS and potentially inhibit autophagy (indicated in orange).

Possible Drosophila melanogaster genes, matched automatically to the figure's text: Off, On, Akt, tor, mTor, dcm, foxo, p53, longevity
